Reaction: D-Lactate + 3-Acetylpyridine-adenine dinucleotide <-> Pyruvate + H+ + Reduced 3-acetylpyridine-adenine dinucleotide (SABIO-RK)
MetaNetX Reaction: MNXR130123

Lactobacillus pentosus: D-lactate dehydrogenase (EC 1.1.1.28), P26298. Source: D- and L-lactic acid dehydrogenases in Lactobacillus plantarum (PMID 13815938).
  - D-Lactate + 3-Acetylpyridine-adenine dinucleotide => Pyruvate + Reduced 3-acetylpyridine-adenine dinucleotide + H+; rate law Michaelis-Menten; pH 8.5, 25 °C; Km(D-Lactate) 0.029 M, concentration(D-Lactate) 20 to 80 M, concentration(unknown compound) 0.002 katal l^-1, concentration(3-Acetylpyridine-adenine dinucleotide) 0.00075 M